ERVK13-1 (Homo sapiens): relations recorded in Comparative Toxicogenomics Database

ERVK13-1 is affected by N,N-diethyl-m-toluamide [PMID 28991164]; acrylamide [PMID 32763439]; all-trans-retinoic acid [PMID 33167477]; aristolochic acid A [PMID 33212167]; bisphenol A [PMID 31601247]; crotonaldehyde [PMID 20471460]; fipronil [PMID 28991164]; fulvestrant [PMID 31601247]; perfluorooctane-1-sulfonic acid [PMID 27153767]; sunitinib [PMID 31533062].